# mga2 regulon

Organism: Schizosaccharomyces pombe
Source: Gene Ontology annotations (PomBase)

Activated targets (1):
- cbf11 (SPCC736.08), DNA-binding transcription factor, CBF1/Su(H)/LAG-1 family Cbf11: target of transcription coactivator activity, experiment, during or as part of lipid metabolic process, PMID 39652606

Regulator gene: SPAC26H5.05, IPT/TIG ankyrin repeat-containing transcription regulator
